Trat1 (MGI:MGI:1924897)
GO-CAM causal activity model. Organism: Mus musculus.

Annotated activities:
- Trat1 acts causally upstream of or within positive regulation of T cell receptor signaling pathway [sequence orthology: PMID 11390434]
- Trat1 acts causally upstream of or within negative regulation of receptor recycling [sequence orthology: PMID 11390434]
- Trat1 has no recorded molecular function [no data found: GO_REF:0000015]
- Trat1 acts causally upstream of or within positive regulation of calcium-mediated signaling [sequence orthology: PMID 11390434]
- Trat1 acts causally upstream of or within negative regulation of transport [sequence orthology: PMID 11390434]
Other statements:
- Trat1 (located in plasma membrane) [sequence orthology: PMID 11390434]
- Trat1 (part of T cell receptor complex) [sequence orthology: PMID 11390434]